EC 2.7.1.148: 4-(cytidine 5'-diphospho)-2-C-methyl-D-erythritol kinase (BRENDA) (part 2 of 2)
Reaction: ATP + 4-(cytidine 5'-diphospho)-2-C-methyl-D-erythritol = ADP + 2-phospho-4-(cytidine 5'-diphospho)-2-C-methyl-D-erythritol

Jing, L.; Zheng, H.; Yao, N.; Chen, M.; Shen, Y.; Huang, L. Cloning and expression analysis of 4-diphosphocytidyl-2-C-methyl-D-erythritol kinase gene in cc (2016), Zhongguo Zhong yao za zhi, 41, 1578-1584 .
Organisms: Cinnamomum camphora
Protein: A0A1J0I9Y0
Natural substrates and products: ATP + 4-(cytidine 5'-diphospho)-2-C-methyl-D-erythritol -> ADP + 2-phospho-4-(cytidine 5'-diphospho)-2-C-methyl-D-erythritol
Cofactors: ATP
Metals and ions: Mg2+ (required)
Function: metabolism (the enzyme 4-(cytidine-5'-diphospho)-2-C-methyl-D-erythritol kinase is the fourth enzyme in the methyl erythritol phosphate pathway (MEP pathway) of plant terpenoid biosynthesis)
Localisation: chloroplast; enzyme CMK1 has no transmembrane structure and no signal peptide. Signal peptide analysis shows that CcCMK1 is a non-secretory protein
Subunits: x * 44460, sequence calculation
pI: 4.99 (sequence calculation)
Cloning: transcriptome analysis, CcCMK1 DNA and amino acid sequence determination and analysis, real-time PCR enzyme expression analysis
Names used: 4-diphosphocytidyl-2-C-methyl-D-erythritol kinase; CcCMK1